A lipid-related gene of Drosophila melanogaster (LIPID MAPS Proteome Database).

Function: Converts protoheme IX and farnesyl diphosphate to heme O.
Similarity: Belongs to the ubiA prenyltransferase family.
Subcellular Location: Mitochondrion membrane .
GO function: protoheme IX farnesyltransferase activity (IEA)
GO process: heme O biosynthetic process (IEA)
GO component: integral component of membrane (IEA); mitochondrial membrane (IEA)
Domains: Protohaem IX farnesyltransferase; Protohaem IX farnesyltransferase, mitochondria; UbiA prenyltransferase family

Name of this entry: CG5037, CG5037 gene product from transcript CG5037-RA (Drosophila melanogaster).